coenzyme A biosynthesis I (COA-PWY)

Organism: Pseudomonas aeruginosa PAO1
Source: PAMDB

Proteins
Phosphopantetheine adenylyltransferase (coaD, PA0363)

Metabolites
Hydrogen ion; ATP; ADP; coenzyme A; diphosphate; Carbon dioxide; L-Cysteine; (R)-4'-phosphopantothenate; 4'-phosphopantetheine; CMP; R-4'-phosphopantothenoyl-L-cysteine; CTP; 3'-dephospho-CoA